Organism: Pseudomonas aeruginosa (strain UCBPP-PA14)

Sub-pathway: CMP-3-deoxy-D-manno-octulosonate from 3-deoxy-D-manno-octulosonate and CTP
Step 1 of 1: 3-deoxy-manno-octulosonate cytidylyltransferase, gene kdsB (PA14_25530), UniProt Q02PE2, EC 2.7.7.38
  3-deoxy-alpha-D-manno-oct-2-ulosonate + CTP = CMP-3-deoxy-beta-D-manno-octulosonate + diphosphate [RHEA:23448]
  Location: Cytoplasm
  Evidence for the pathway: by sequence model

Pathway: CMP-3-deoxy-D-manno-octulosonate biosynthesis (nucleotide-sugar biosynthesis) in Pseudomonas aeruginosa (strain UCBPP-PA14).
